Succinic acid + Ubiquinone = Fumaric acid + Ubiquinol ( Tyrosine metabolism )
Source: INOH, through Pathway Commons. Organism: Homo sapiens.
Pathway Commons derived these pairs by rule from the database's reactions. Any PMIDs belong to those reactions, and may not test the pair. Where INOH names a whole class, such as kinases, every member is listed, tested or not.

Relations between its molecules:
- Each of Fumaric acid, succinic acid, ubiquinol is consumed under control of SDHA, SDHB.
- ubiquinones is consumed under control of SDHA, SDHB [PMID 6945861].
- Each of Fumaric acid, ubiquinol is used to produce succinic acid, ubiquinones.
- Each of succinic acid, ubiquinones is used to produce Fumaric acid, ubiquinol.
- Each of SDHA, SDHB controls production of Fumaric acid, succinic acid, ubiquinones; ubiquinol [PMID 6945861, 8682198, 23564345, 23747254, 25564869].
- Fumaric acid reacts with ubiquinol.
- succinic acid reacts with ubiquinones.

Genes (2): SDHA, SDHB
Small molecules (4): Fumaric acid; succinic acid; ubiquinol; ubiquinones